Relations of Homo sapiens SYK in NCI Pathway Interaction Database, through Pathway Commons
The pairs below are inferred automatically from reactions and complexes. Any citations are for those, not for the pair itself.

SYK catalyses a step that follows the step catalysed by PIP5K1B [PMID 1374290, 1374684, 1376928, 1381348, 1599430, 1705565 and 161 more]; PIP5K1C [PMID 1374290, 1374684, 1376928, 1381348, 1599430, 1705565 and 161 more].